Equation: 2-oxo-dATP + H2O = 2-oxo-dAMP + diphosphate + H(+)
Left side:
- 2-oxo-dATP [2-hydroxy-dATP(4−)]: CHEBI:77897; formula C10H12N5O13P3, charge -4; SMILES Nc1nc(=O)[nH]c2c1ncn2[C@H]1C[C@H](O)[C@@H](COP(=O)([O-])OP(=O)([O-])OP(=O)([O-])[O-])O1
- H2O [water]: CHEBI:15377; formula H2O, charge 0; SMILES O
Right side:
- 2-oxo-dAMP [2-hydroxy-dAMP(2−)]: CHEBI:63212; formula C10H12N5O7P, charge -2; SMILES Nc1nc(=O)[nH]c2c1ncn2[C@H]1C[C@H](O)[C@@H](COP(=O)([O-])[O-])O1
- diphosphate [diphosphate(3−)]: CHEBI:33019; formula HO7P2, charge -3; SMILES O=P([O-])([O-])OP(=O)([O-])O
- H(+) [hydron]: CHEBI:15378; formula H, charge 1; SMILES [H+]
Reaction SMILES (left to right): NC1=NC(=O)NC2=C1N=CN2[C@H]1C[C@H](O)[C@@H](COP(=O)([O-])OP(=O)([O-])OP(=O)([O-])[O-])O1.[H]O[H]>>NC1=NC(=O)NC2=C1N=CN2[C@H]1C[C@H](O)[C@@H](COP(=O)([O-])[O-])O1.O=P([O-])([O-])OP(=O)([O-])O.[H+]
Status: approved, chemically balanced.

Enzymes curated in Swiss-Prot (6 proteins, 6 organisms):
- Danio rerio (Zebrafish) (Brachydanio rerio): nudt1 (Q7ZWC3; physiological direction left-to-right; experimental; PMID:26862114)
- Homo sapiens (Human): NUDT1 (P36639; physiological direction left-to-right; experimental; PMID:10373420, PMID:10608900, PMID:11139615, PMID:11756418, PMID:12857738, PMID:16607562, PMID:21787772, PMID:22556419, PMID:24695224, PMID:24695225, PMID:26999531, PMID:28035004, PMID:30304478, PMID:7782328, PMID:8226881)
- Saccharomyces cerevisiae (strain ATCC 204508 / S288c) (Baker's yeast): PCD1 (Q12524; physiological direction left-to-right; experimental; PMID:15475388)
- Canis lupus familiaris (Dog) (Canis familiaris): NUDT1 (F1P963; physiological direction left-to-right; by similarity)
- Mus musculus (Mouse): Nudt1 (P53368; physiological direction left-to-right; by similarity)
- Rattus norvegicus (Rat): Nudt1 (P53369; physiological direction left-to-right; by similarity)

Literature: PMID:11139615, PMID:11756418, PMID:28035004

Enzyme classification: EC 3.6.1.56, 2-hydroxy-dATP diphosphatase
Gene Ontology function: GO:0106378 2-hydroxy-dATP hydrolase activity
Cross-references: Reactome R-HSA-2395818.7; EcoCyc RXN0-6957; MetaCyc RXN0-6957; KEGG R09833
Rhea entry RHEA:31583.
